MNXR198235: cyanidin 3-O-rutinoside 5-O-glucosyltransferase

Reaction: UDP (MNXM1102128) + pelargonidin-3-O-rutinoside-5-O-beta-D-glucoside (MNXM1371882) + H(+) (MNXM1) = UDP-alpha-D-glucose (MNXM1364019) + pelargonidin 3-O-rutinoside (MNXM1368877)
Mass and charge balanced.
Compounds:
- UDP (MNXM1102128; chebi:58223), C9H11N2O12P2, charge -3, SMILES O=C1C=CN([C@@H]2O[C@H](COP(=O)([O-])OP(=O)([O-])[O-])[C@@H](O)[C@H]2O)C(=O)N1
- pelargonidin-3-O-rutinoside-5-O-beta-D-glucoside (MNXM1371882; metacycM:CPD-7148), C33H40O19, charge 0, SMILES C[C@@H]1OC(OC[C@@H]2OC(OC3=CC4=C(OC5O[C@H](CO)[C@@H](O)[C@H](O)[C@H]5O)C=C([O-])C=C4[O+]=C3C3=CC=C(O)C=C3)[C@@H](O)[C@H](O)[C@H]2O)[C@H](O)[C@H](O)[C@H]1O
- H(+) (MNXM1; mnx:PROTON), H, charge 1, SMILES [H+]
- UDP-alpha-D-glucose (MNXM1364019; chebi:58885), C15H22N2O17P2, charge -2, SMILES O=C1C=CN([C@@H]2O[C@H](COP(=O)([O-])OP(=O)([O-])O[C@H]3O[C@H](CO)[C@@H](O)[C@H](O)[C@H]3O)[C@@H](O)[C@H]2O)C(=O)N1
- pelargonidin 3-O-rutinoside (MNXM1368877; chebi:60048), C27H30O14, charge 0, SMILES C[C@@H]1O[C@@H](OC[C@H]2O[C@@H](OC3=CC4=C([O-])C=C(O)C=C4[O+]=C3C3=CC=C(O)C=C3)[C@H](O)[C@@H](O)[C@@H]2O)[C@H](O)[C@H](O)[C@H]1O
EC numbers: 2.4.1.116 (cyanidin 3-O-rutinoside 5-O-glucosyltransferase)

The same reaction in each source database:
- MetaCyc RXN-7832: UDP-alpha-D-glucose + pelargonidin-3-O-rutinoside => pelargonidin-3-O-rutinoside-5-O-beta-D-glucoside + UDP + H+
